MNXR122314: reaction in the MetaNetX namespace

Reaction: H(+) + methanol + a [protein] C-terminal S-farnesyl-L-cysteine = a factor + H2O
Mass and charge balanced.
Compounds:
- H(+) (MNXM1; mnx:PROTON), H, charge 1, SMILES [H+]
- methanol (MNXM729799; chebi:17790), CH4O, charge 0, SMILES [H]OC([H])([H])[H]
- a [protein] C-terminal S-farnesyl-L-cysteine (MNXM741314; metacycM:PROTEIN-C-TERMINAL-S-ETC-CYSTEINE), C20H31N2O3S*2, charge -1, SMILES [*]N[C@@H]([*])C(=O)N[C@@H](CSC/C=C(\C)CC/C=C(\C)CCC=C(C)C)C(=O)[O-]
- a factor (MNXM726294; metacycM:CPD-10692), C21H34N2O3S*2, charge 0, SMILES [*]N[C@@H]([*])C(=O)N[C@@H](CSC/C=C(\C)CC/C=C(\C)CCC=C(C)C)C(=O)OC
- H2O (WATER; mnx:WATER), H2O, charge 0, SMILES [H]O[H]
EC numbers: 3.1.1

The same reaction in each source database:
- MetaCyc RXN-8409: a [protein] C-terminal S-farnesyl-L-cysteine methyl ester + H2O => a [protein] C-terminal S-farnesyl-L-cysteine + H+ + methanol
